# C2C2-CO-LIKE_TRANSCRIPTION_FACTOR_FAMILY

Organism: Arabidopsis thaliana
Source: PlantGSEA

C2C2-CO-like Transcription Factor Family

Genes (29):
BBX16 BBX10 COL9 BBX32 COL5 BBX27 BBX29 BBX28 BBX14 BBX31 BBX26 BBX12 COL2 COL1 AT2G25990 BBX15 BBX19 BZS1 LZF1 BBX9 BBX13 BBX8 BBX17 COL4 BBX21
BBX18 CO COL3 AT2G47890

Collection: other
